Methane metabolism in Zymomonas mobilis
Subsystem of Zymomonas mobilis ZM4 (BioModels BIOMD0000001088), a genome-scale metabolic model of Zymomonas mobilis. It holds 9 reactions and 9 genes.
The model assigns no subsystems; reactions are grouped by the KEGG pathway of their KEGG reaction, so a group may be only a fragment of its pathway.

- 3-Phospho-D-glycerate; D-Glycerate 3-phosphate; 3-Phospho-(R)-glycerate; 3-Phosphoglycerate <-> 2-Phospho-D-glycerate; D-Glycerate 2-phosphate; 2-Phospho-(R)-glycerate in the cytoplasm. phosphoglycerate mutase (EC 5.4.2.11), encoded by P30798 [ZMO1240].
- 2-Phospho-D-glycerate; D-Glycerate 2-phosphate; 2-Phospho-(R)-glycerate <-> H2O;Water + Phosphoenolpyruvate; Phosphoenolpyruvic acid; PEP in the cytoplasm. enolase (EC 4.2.1.11), encoded by P33675 [ZMO1608].
- H2O;Water + D-Fructose 1,6-bisphosphate -> Orthophosphate; Phosphate; Phosphoric acid; Orthophosphoric acid + D-Fructose 6-phosphate; D-Fructose 6-phosphoric acid; Neuberg ester in the cytoplasm. fructose-1,6-bisphosphatase II (EC 3.1.3.11), encoded by Q5NQ99 [ZMO0482].
- H2O;Water + CO2; Carbon dioxide + Phosphoenolpyruvate; Phosphoenolpyruvic acid; PEP -> Orthophosphate; Phosphate; Phosphoric acid; Orthophosphoric acid + Oxaloacetate; Oxalacetic acid; Oxaloacetic acid; 2-Oxobutanedioic acid; 2-Oxosuccinic acid; keto-Oxaloacetate + H+;Hydron in the cytoplasm. phosphoenolpyruvate carboxylase (EC 4.1.1.31), encoded by Q5NME0 [ZMO1496].
- NAD+; NAD; Nicotinamide adenine dinucleotide; DPN; Diphosphopyridine nucleotide; Nadide; beta-NAD+ + D-Glycerate; Glycerate; (R)-Glycerate; Glyceric acid <-> NADH; DPNH; Reduced nicotinamide adenine dinucleotide + H+;Hydron + Hydroxypyruvate; Hydroxypyruvic acid; 3-Hydroxypyruvate; 3-Hydroxypyruvic acid in the cytoplasm. hydroxypyruvate reductase A (EC 1.1.1.81), encoded by Q5NLA3 [ZMO1883].
- D-Fructose 1,6-bisphosphate <-> Glycerone phosphate; Dihydroxyacetone phosphate; 3-Hydroxy-2-oxopropyl phosphate + D-Glyceraldehyde 3-phosphate; (2R)-2-Hydroxy-3-(phosphonooxy)-propanal; Glyceraldehyde 3-phosphate in the cytoplasm. fructose-bisphosphate aldolase,class I (EC 4.1.2.13), encoded by Q5NR51 [ZMO0179].
- NAD+; NAD; Nicotinamide adenine dinucleotide; DPN; Diphosphopyridine nucleotide; Nadide; beta-NAD+ + 3-Phospho-D-glycerate; D-Glycerate 3-phosphate; 3-Phospho-(R)-glycerate; 3-Phosphoglycerate -> NADH; DPNH; Reduced nicotinamide adenine dinucleotide + H+;Hydron + 3-Phosphonooxypyruvate; 3-Phosphonooxypyruvic acid; 3-Phosphohydroxypyruvate; 3-Phosphohydroxypyruvic acid in the cytoplasm. D-3-phosphoglycerate dehydrogenase (EC 1.1.1.95), encoded by Q5NLV1 [ZMO1685].
- L-Glutamate; L-Glutamic acid; L-Glutaminic acid; Glutamate + 3-Phosphonooxypyruvate; 3-Phosphonooxypyruvic acid; 3-Phosphohydroxypyruvate; 3-Phosphohydroxypyruvic acid -> 2-Oxoglutarate; Oxoglutaric acid; 2-Ketoglutaric acid; alpha-Ketoglutaric acid + O-Phospho-L-serine; L-O-Phosphoserine; 3-Phosphoserine; Dexfosfoserine in the cytoplasm. phosphoserine aminotransferase (EC 2.6.1.52), encoded by Q5NLV2 [ZMO1684].
- L-Serine; L-2-Amino-3-hydroxypropionic acid; L-3-Hydroxy-alanine; Serine + Tetrahydrofolate; 5,6,7,8-Tetrahydrofolate; Tetrahydrofolic acid; THF; (6S)-Tetrahydrofolate; (6S)-Tetrahydrofolic acid; (6S)-THFA -> H2O;Water + Glycine; Aminoacetic acid; Gly + 5,10-Methylenetetrahydrofolate; (6R)-5,10-Methylenetetrahydrofolate; 5,10-Methylene-THF in the cytoplasm. glycine hydroxymethyltransferase (EC 2.1.2.1), encoded by Q5NN85 [ZMO1201].

Genes: Q5NQ99, P30798, P33675, Q5NR51, Q5NME0, Q5NLV1, Q5NLV2, Q5NN85, Q5NLA3